Relations of Homo sapiens SNORD114-8 in Comparative Toxicogenomics Database, through Pathway Commons

SNORD114-8 is affected by benzo[a]pyrene [PMID 27901495]; sodium arsenite [PMID 25879800].